MNXR132730: 3-Ureidoisobutyrate amidohydrolase

Reaction: (R)-3-Ureidoisobutyrate (MNXM1363399) + H(+) (MNXM1) + H2O (WATER) = CO2 (MNXM13) + NH4(+) (MNXM729302) + 3-aminoisobutyric acid (MNXM9987)
Mass and charge balanced.
Compounds:
- (R)-3-Ureidoisobutyrate (MNXM1363399; chebi:182625), C5H10N2O3, charge 0, SMILES C[C@H](CNC(N)=O)C(=O)O
- H(+) (MNXM1; mnx:PROTON), H, charge 1, SMILES [H+]
- H2O (WATER; mnx:WATER), H2O, charge 0, SMILES [H]O[H]
- CO2 (MNXM13; chebi:16526), CO2, charge 0, SMILES O=C=O
- NH4(+) (MNXM729302; chebi:28938), H4N, charge 1, SMILES [H][N+]([H])([H])[H]
- 3-aminoisobutyric acid (MNXM9987; chebi:27389), C4H9NO2, charge 0, SMILES CC(CN)C(=O)O
EC numbers: 3.5.1.6 (beta-ureidopropionase)

The same reaction in each source database:
- SABIO-RK 519: H2O + 3-Ureidoisobutyrate = CO2 + NH3 + 3-Aminoisobutanoate
- ModelSEED rxn03188 (3-Ureidoisobutyrate amidohydrolase; R04666): H2O + 2 H+ + 3-Ureidoisobutyrate = CO2 + NH3 + 3-Aminoisobutanoate
